Pathway figure: Monolignol metabolism in flax stems
Paper: Natural Hypolignification Is Associated with Extensive Oligolignol Accumulation in Flax Stems. Rudy Huis, et al. Plant Physiol. 2012 Apr;158(4):1893-1915. PMC3320194, F8

Caption: Monolignol metabolism in flax stems. A, Different possible metabolic pathways of monolignols in flax stems (coniferyl alcohol is used as an example). Monolignols may be converted into phenoxy radicals in the cell wall by laccases and/or peroxidases and then undergo nonenzymatic polymerization to form lignin oligomers and lignin (pathway 1). Monolignols may also be converted into phenoxy radicals by laccases and/or peroxidases before being dimerized to form (neo)lignans (pathway 2). Monolignols can also be glycosylated by glycosyltransferases and then further complexed with other monolignols via an as yet uncharacterized pathway (pathway 3). Lignin oligomers and (neo)lignans may also be glycosylated (pathway 4). Orange/green shading in A and B (column 2) indicate the relative ratios of different monolignol compounds in flax stem inner and outer tissues (orange shading = compounds present in higher amounts in inner stem tissues, and green shading = compounds present in higher amounts in outer stem tissues). POD, Peroxidase. B, Relative ratios of H-, G-, and S-unit compounds in stem inner tissues (column 3) and outer tissues (column 4). The supposed subcellular localization of the different compounds is shown in column 5. G* indicates that p-coumaryl alcohol and sinapyl alcohol were not detected in either inner or outer stem tissues. [See online article for color version of this figure.]
